Regulon: CueR regulon
Organism: Roseovarius sp. 217
Source: RegPrecise 3
Regulator type: Transcription factor
Regulation mode: activator (repressor)
Size: 10 genes in 5 operons
Method: comparative genomics reconstruction; positions are relative to the first gene's start codon
Biological process: Copper resistance
Effector: Copper ion, (Cu+)
Regulator family: MerR
Regulator locus tag: ROS217_02505, ROS217_03400, ROS217_02320, ROS217_07754
Regulog: CueR - Rhodobacterales

Regulated operons:
Operon copA-cueR
  Site: ACCTTACAGTGACTGGAATCC at -192 (score 4.3)
  copA (ROS217_07749): Copper-translocating P-type ATPase (EC 3.6.3.4)
  cueR (ROS217_07754): Copper-responsive transcriptional regulator, MerR family
Operon copZ
  Site: GGCTTCCACCAACTGGAAGGT at -103 (score 5.1)
  copZ (ROS217_03390): Copper chaperone
Operon copA-cueR-PF07885
  Site: ACCTTCCAGTTGGTGGAAGCC at -55 (score 5.1)
  copA (ROS217_03395): Copper-translocating P-type ATPase (EC 3.6.3.4)
  cueR (ROS217_03400): Copper-responsive transcriptional regulator, MerR family
  PF07885 (ROS217_03405): Hypothetical membrane protein
Operon cueR
  Site: ACCTTCCATCTACTGGAAGGA at -49 (score 5.2)
  cueR (ROS217_02505): Copper-responsive transcriptional regulator, MerR family
Operon copA-cueR-ROS217_02325
  Site: ACCTTCCAGTTACAGGAACCT at -61 (score 4.8)
  copA (ROS217_02315): Copper-translocating P-type ATPase (EC 3.6.3.4)
  cueR (ROS217_02320): Copper-responsive transcriptional regulator, MerR family
  ROS217_02325: hypothetical protein
